MNXR152347: UDPglucose:5,7,3',4'-tetrahydroxyflavone 7-O-beta-D-glucosyltransferase

Reaction: UDP (MNXM1102128) + H(+) (MNXM1) + apigenin 7-O-beta-D-glucoside (MNXM2794) = UDP-alpha-D-glucose (MNXM1364019) + apigenin (MNXM879)
Mass and charge balanced.
Compounds:
- UDP (MNXM1102128; chebi:58223), C9H11N2O12P2, charge -3, SMILES O=C1C=CN([C@@H]2O[C@H](COP(=O)([O-])OP(=O)([O-])[O-])[C@@H](O)[C@H]2O)C(=O)N1
- H(+) (MNXM1; mnx:PROTON), H, charge 1, SMILES [H+]
- apigenin 7-O-beta-D-glucoside (MNXM2794; chebi:77722), C21H19O10, charge -1, SMILES O=C1C=C(C2=CC=C(O)C=C2)OC2=C1C([O-])=CC(O[C@@H]1O[C@H](CO)[C@@H](O)[C@H](O)[C@H]1O)=C2
- UDP-alpha-D-glucose (MNXM1364019; chebi:58885), C15H22N2O17P2, charge -2, SMILES O=C1C=CN([C@@H]2O[C@H](COP(=O)([O-])OP(=O)([O-])O[C@H]3O[C@H](CO)[C@@H](O)[C@H](O)[C@H]3O)[C@@H](O)[C@H]2O)C(=O)N1
- apigenin (MNXM879; chebi:58470), C15H9O5, charge -1, SMILES O=C1C=C(C2=CC=C(O)C=C2)OC2=C1C(O)=CC([O-])=C2
EC numbers: 2.4.1.81 (flavone 7-O-beta-glucosyltransferase)

The same reaction in each source database:
- KEGG R03574 (UDPglucose:5,7,3',4'-tetrahydroxyflavone 7-O-beta-D-glucosyltransferase): UDP-glucose + Apigenin <=> UDP + Apigenin 7-O-beta-D-glucoside
- MetaCyc RXN-5021: apigenin + UDP-alpha-D-glucose => apigenin 7-O-beta-D-glucoside + UDP + H+
- Rhea 59760: apigenin + UDP-alpha-D-glucose = apigenin 7-O-beta-D-glucoside + UDP + H(+)
- ModelSEED rxn02551 (UDPglucose:5,7,3',4'-tetrahydroxyflavone 7-O-beta-D-glucosyltransferase; 7-O-beta-D-glucosyltransferase; R03574; UDPglucose:5,7,3',4'-tetrahydroxyflavone): UDP-glucose + H+ + Apigenin = UDP + Cosmetin
- ModelSEED rxn24033 (RXN-5021.c): H+ + Apigenin + UDP-GLUCOSE = UDP + Cosmetin
